Regulon: Phr regulon
Organism: Ferroglobus placidus DSM 10642
Source: RegPrecise 3
Regulator type: Transcription factor
Regulation mode: repressor
Size: 4 genes in 2 operons
Method: comparative genomics reconstruction; positions are relative to the first gene's start codon
Biological process: Heat shock response
Regulator family: ArsR
Regulator locus tag: Ferp_0217
Regulog: Phr - Archaeoglobales

Regulated operons:
- hsp20-2. Site: AATCCTAACTTAAAGTTAGGATT at -46 (score 6.6). Genes: hsp20-2 (Ferp_0363): Small heat shock protein 20.
- phr-vat-hsp20-1. Site: TTTACTAACACAAAGTTAGTAAC at -58 (score 6.3). Genes: phr (Ferp_0217): Heat shock response regulator Phr, ArsR family; vat (Ferp_0216): ATPase, AAA+ family; hsp20-1 (Ferp_0215): Small heat shock protein 20.
